Reaction: menaquinol-8 (MNXM1368770) + pyruvate (MNXM23) = (S)-lactate (MNXM1371363) + VITAMIN_K_2 (MNXM722515)
Not balanced or not checked.
Compounds:
- menaquinol-8 (MNXM1368770; chebi:61684), C51H74O2, charge 0, SMILES CC(C)=CCC/C(C)=C/CC/C(C)=C/CC/C(C)=C/CC/C(C)=C/CC/C(C)=C/CC/C(C)=C/CC/C(C)=C/CC1=C(C)C(O)=C2C=CC=CC2=C1O
- pyruvate (MNXM23; chebi:15361), C3H3O3, charge -1, SMILES CC(=O)C(=O)[O-]
- (S)-lactate (MNXM1371363; chebi:16651), C3H5O3, charge -1, SMILES C[C@H](O)C(=O)[O-]
- VITAMIN_K_2 (MNXM722515; seedM:cpd29619)

The same reaction in each source database:
- ModelSEED: L-Lactate + VITAMIN_K_2 = Pyruvate + Menaquinol 8

Names: lactate oxidation; L-LACTDEHYDROGFMN-RXN.c.sorghumexp.REDUCED-MENAQUINONE_VITAMIN_K_2

Source identifiers: ModelSEED rxn38846
MetaNetX MNXR182560
